Pathway: UMP biosynthesis via salvage pathway
Organism: Sinorhizobium fredii (strain NBRC 101917 / NGR234)

Class: Pyrimidine metabolism

Sub-pathway: UMP from uracil
Step 1 of 1: Uracil phosphoribosyltransferase, gene upp (NGR_c34570), UniProt C3MBH2, EC 2.4.2.9
  UMP + diphosphate = 5-phospho-alpha-D-ribose 1-diphosphate + uracil [RHEA:13017]
  Cofactors: Mg(2+)
  Regulation: Allosterically activated by GTP.
  Evidence for the pathway: by sequence model
